# Selenos
Organism: Mus musculus
Protein name: Selenoprotein S

Ligands in cell-cell communication lists:
Saa1 (Serum amyloid A-1 protein): listed by NicheNet v1; predicted